# Motility protein B (motB, b1889, UniProt P0AF06)

Organism: Escherichia coli K-12 MG1655
General function: chemotaxis
Specific function: MotA and MotB comprise the stator element of the flagellar motor complex. Required for the rotation of the flagellar motor. Probably a linker that fastens the torque-generating machinery to the cell wall. Overexpression of this protein with MotA improves motility in a yhjH disruption, (a c-di-GMP phosphodiesterase) suggesting there is an interaction (direct or indirect) between the c-di-GMP-binding flagellar brake protein YcgR and the flagellar stator.

## Gene Ontology
Function: archaeal or bacterial-type flagellum-dependent cell motility; chemotaxis; integral component of membrane; plasma membrane